[des-Arg10]kallidin
Type: peptide

Targets:
B1 receptor [Bdkrb1] (agonist, full agonist; pKi 8.7-8.9; rat; PMID 10422787)
B1 receptor [BDKRB1] (agonist, full agonist, selective; pKi 9.6-10.0; human; PMID 9111052, 10422787, 9313952, 8735629)
B1 receptor [Bdkrb1] (agonist, full agonist; pKi 8.8; mouse; PMID 8856107)
B2 receptor [Bdkrb2] (agonist, partial agonist; pIC50 4.6; mouse; PMID 8302267)